Azithromycin
Homo sapiens, Comparative Toxicogenomics Database, MeSH D017963

Azithromycin results in decreased expression of mRNA:
- CYP11A1, CYP11B1, CYP21A1, HSD3B1, STAR (PMID 39890031)

Azithromycin results in increased expression of mRNA:
- FOS (PMID 32454074)
- GHSR (PMID 37100089)

Azithromycin results in increased expression of protein:
- FOS (PMID 32454074)
- GHSR (PMID 37100089)

Azithromycin results in decreased secretion of protein:
- MMP1, MMP3 (PMID 24890593)

Azithromycin results in increased secretion of protein:
- MMP1, MMP3 (PMID 24890593)

Azithromycin results in decreased activity of protein:
- CYP3A4 (PMID 16416302)

Interactions in context:
- Azithromycin inhibits the reaction [Transforming Growth Factor beta1 results in increased expression of ACTA2 protein] (PMID 36581200)
- Azithromycin inhibits the reaction [Transforming Growth Factor beta1 results in increased expression of CDH2 protein] (PMID 36581200)
- Azithromycin inhibits the reaction [Lipopolysaccharides results in increased expression of CXCL8 mRNA] (PMID 21417583)
- Azithromycin inhibits the reaction [Lipopolysaccharides results in increased expression of CXCL8 protein] (PMID 21417583)
- Azithromycin inhibits the reaction [CYP3A4 protein results in increased hydroxylation of Testosterone] (PMID 16416302)
- Azithromycin inhibits the reaction [Lipopolysaccharides results in increased activity of RAC1 protein] (PMID 21417583)
- Azithromycin inhibits the reaction [Transforming Growth Factor beta1 results in increased expression of RACK1 protein] (PMID 36581200)
- Azithromycin inhibits the reaction [SLC22A2 protein results in increased uptake of 4-(4-dimethylaminostyryl)-1-methylpyridinium] (PMID 21599003)
- Azithromycin inhibits the reaction [Transforming Growth Factor beta1 results in increased phosphorylation of SMAD3 protein] (PMID 36581200)

Effects on cell and tissue processes:
- Azithromycin results in decreased cellular metabolic process, in Liver, Cell Line (PMID 32454074)
- Azithromycin metabolite results in increased positive regulation of cell death, in Stomach, Gastric Mucosa, Epithelial Cells, Cell Line (PMID 37100089)
- Azithromycin results in increased positive regulation of cell death, in Stomach, Gastric Mucosa, Epithelial Cells, Cell Line (PMID 37100089)
- GHSR protein promotes the reaction [Azithromycin metabolite results in increased positive regulation of cell death], in Stomach, Gastric Mucosa, Epithelial Cells, Cell Line (PMID 37100089)
- GHSR protein promotes the reaction [Azithromycin results in increased positive regulation of cell death], in Stomach, Gastric Mucosa, Epithelial Cells, Cell Line (PMID 37100089)
- Azithromycin inhibits the reaction [Transforming Growth Factor beta1 results in increased positive regulation of epithelial to mesenchymal transition], in Bronchi (PMID 36581200)
- Azithromycin inhibits the reaction [Transforming Growth Factor beta1 results in increased positive regulation of wound healing], in Bronchi (PMID 36581200)
- Azithromycin results in decreased tight junction assembly, in Erythrocytes (PMID 26187647)
- [Hydroxychloroquine co-treated with Azithromycin] results in decreased viral life cycle, in Nasopharynx (PMID 32205204)
